Candidate Homo sapiens genes, from OCR of the figure and alias matching: LIF, STAT3, PAH, POMC

Caption: Corticotroph SOCS-3 as an intracellular suppressor of cytokine signaling. Corticotroph SOCS-3 inhibits STAT-dependent POMC gene expression by negatively interfering with LIF-induced activation of the JAK-STAT cascade. In contrast, CRH-induced POMC gene expression is not affected by SOCS-3. LIF stimulation of the corticotroph results in rapid upregulation of SOCS-3 by a STAT-dependent mechanism. Thus, LIF-induced activation of corticotroph POMC gene activation is limited by parallel induction of SOCS-3 expression, rendering the cell resistant to further JAK-STAT activation. On the other hand, autoregulation of STAT-dependent SOCS-3 gene expression and rapid degradation of SOCS-3 protein by the proteasome pathway enable the cell to restore its functional status. LIF and CRH synergistically induce POMC promoter activity. LIF activates POMC promoter activity not only by direct binding of activated STATs, but also indirectly by inducing STAT-dependent expression of transcription factors c-fos and JunB. CRH also induces SOCS3 promoter activity by binding of c-fos and JunB. Thus, CRH indirectly inhibits LIF-induced POMC promoter activation and downregulates the synergistic cross-talk of CRH and LIF on POMC promoter activity. Adapted from ref. and ref. with permission.
Paper: The central role of SOCS-3 in integrating the neuro-immunoendocrine interface. Christoph J. Auernhammer, et al. J Clin Invest. 2001 Dec 15;108(12):1735-1740. PMC209479, F1
Pathway figure: Corticotroph SOCS-3 as an intracellular suppressor of cytokine signaling
